SynGO synapse annotation of GRIN2B
GO-CAM causal activity model. Organism: Homo sapiens.
Rationale: Electrophysiological characterisation of NR2B overexposed in HEK cells using WC patch-clamp. rule: NAS_MFCC-BP rationale: Protein has ligand-gated ion channel receptor activity and is localized in the presynaptic membrane (shown with high-resolution technique). The inference to term 'ligand-gated ion channel activity involved in regulation of presynaptic membrane potential (GO:0099507)' is trivial and non-controversial. Pinf_CC: [Q00960] SyNGO ID 1350 (PMID:19666514, EM) [Q00960] SyNGO ID 1386 (PMID:23159309, EM). Experimental description: No information on species of cloned receptors: HEK293 cells plated on glass coverslips in 35-mm Petri dishes were transfected with 2. 29/6/2018 Pim - I have selected 'human' as the species of the expressed protein. Since using a weaker NAS mechanism for annotation correct species assignment is not so important.
Gene products: GRIN2B

Annotated activities:
1. ligand-gated monoatomic ion channel activity involved in regulation of presynaptic membrane potential, enabled by GRIN2B [author statement without traceable support, cell-based assay, over expression analysis, patch-clamp recording: PMID 19666514]